Deuterium
Caenorhabditis elegans, Comparative Toxicogenomics Database, MeSH D003903

Interactions in context:
- Deuterium deficiency inhibits the reaction [Manganese results in decreased expression of DAF-16 protein] (PMID 22561170)
- Deuterium deficiency inhibits the reaction [Manganese results in decreased expression of SOD-3 protein] (PMID 22561170)
